methane monooxygenase subunit A
KEGG ortholog K10944
Symbol: pmoA
EC: 1.14.18.3

[Reactions catalysed]
  Methane + Hydroquinone + Oxygen <=> Methanol + Quinone + H2O (R09518)

[Pathways]
  Methane metabolism (map00680)
  Metabolic pathways (map01100)
  Microbial metabolism in diverse environments (map01120)
  Carbon metabolism (map01200)

[Modules]
  Methane oxidation, methanotroph, methane => formaldehyde (M00174)

[Functional classification]
  Enzymes > 1. Oxidoreductases > 1.14  Acting on paired donors, with incorporation or reduction of molecular oxygen > 1.14.18  With another compound as one donor, and incorporation of one atom of oxygen into the other donor > 1.14.18.3  methane monooxygenase (particulate)

[References]
  Stolyar S et al. Role of multiple gene copies in particulate methane monooxygenase activity in the methane-oxidizing bacterium Methylococcus capsulatus Bath. Microbiology 145 ( Pt 5):1235-1244 (1999) doi:10.1099/13500872-145-5-1235
